Organism: Homo sapiens

Regulation collected from pathway and interaction resources:
RUNX3 (Runt-related transcription factor 3) induces transcription of [this gene product] [SIGNOR, TRRUST, DoRothEA confidence D; PMID 17956589]

Intercellular roles and location: intracellular

Target: CAPN10
Identifier: Q9HC96
Protein name: Calpain-10